ANGPT2: pathway-derived functional interactions
Reactome functional interaction network. Organism: Homo sapiens.

ANGPT2 acts on [activation, same reaction] STAT5A.
ANGPT2 acts on [activation] FES, FYN, MAPK14, PIK3CA, PIK3R1, STAT5B.
ANGPT2 inhibits (-) [inhibition] ANGPT1.
ANGPT2 is acted on by [expression control] EP300, ETS1, ETS2, GATA2.
ANGPT2 is functionally linked, without direction, to [same complex, shared input] TEK.